Glycocyamine (cpd00451) in ModelSEED biochemistry

formula C3H7N3O2, charge 0, mass 117.0; SMILES NC(=[NH2+])NCC(=O)[O-]; InChIKey BPMFZUMJYQTVII-UHFFFAOYSA-N

Synonyms: 2-{[amino(iminiumyl)methyl]amino}acetate; Guanidinoacetate; Guanidinoacetic acid; Guanidoacetic acid; N-(aminoiminomethyl)-glycine; N-Amidinoglycine; N-amidinoglycine; glycine, N-(aminoiminomethyl)-

KEGG C00581; MetaCyc GUANIDOACETIC_ACID; ChEBI 57742; BiGG gudac

Formed in:
- Glycine + L-Arginine <=> Ornithine + Glycocyamine (rxn00404, EC 2.1.4.1)
- S-Adenosyl-homocysteine + H+ + Creatine => S-Adenosyl-L-methionine + Glycocyamine (rxn01373, EC 2.1.1.2)
Consumed in:
- H2O + Glycocyamine => Glycine + Urea (rxn00561, EC 3.5.3.2)
- ATP + Glycocyamine <=> ADP + H+ + Phosphoguanidinoacetate (rxn01877, EC 2.7.3.1)
- 8 NADPH + L-Glutamate + 9 H+ + Glycocyamine + 2 Malonyl-acyl-carrierprotein- + Aminomalonyl-PCP <=> 6 H2O + 8 NADP + CO2 + 2-Oxoglutarate + 2 ACP + Loaded-GdnH (rxn42542)
- 8 NADPH + L-Glutamate + 10 H+ + Carbamoylphosphate + Glycocyamine + 2 Malonyl-acyl-carrierprotein- + Aminomalonyl-PCP <=> 5 H2O + 8 NADP + Phosphate + CO2 + 2-Oxoglutarate + 3 ACP + (2S,3S,7R)-2,3-diamino-8-(1-carbamoyl-2-iminoimidazolidin-4-yl)-7-hydroxyoctanoate (rxn48391)
- ATP + Glycocyamine + Polyketide-ACP-Proteins <=> PPi + AMP + guanidinoacetyl-[polyketide synthase] (rxn57431)